6 reactions in ModelSEED biochemistry, ordered through shared intermediates.

1. Geranylgeranyl diphosphate => Copalyl diphosphate
  (+)-Copalyl-diphosphate lyase (decyclizing), rxn15607; EC 5.5.1.12
2. Copalyl diphosphate => PPi + miltiradiene
  miltiradiene synthase, rxn23599; EC 4.2.3.-, 4.2.3.131
3. NADPH + O2 + H+ + miltiradiene => 2 H2O + NADP + dehydroabietadiene
  unnamed reaction, rxn44858
4. NADPH + O2 + H+ + dehydroabietadiene => H2O + NADP + Ferruginol
  unnamed reaction, rxn46622; EC 1.14.13.190
5. O2 + Ferruginol + Reduced flavin <=> H2O + H+ + Flavin + 11-hydroxyferruginol
  unnamed reaction, rxn43290; EC 1.14.14.60
6. 3 O2 + 3 Reduced flavin + 11-hydroxyferruginol <=> 4 H2O + 4 H+ + 3 Flavin + 11,12-dihydroxyabieta-8,11,13-trien-20-oate
  unnamed reaction, rxn45577; EC 1.14.14.61

Name of this MetaCyc pathway: carnosate bioynthesis
Classes: Diterpenoid Biosynthesis; Terpenoid Biosynthesis; Secondary Metabolite Biosynthesis